A compound

Properties:
- Formula: C12H16O2(C5H8)n

Reactions:
- 2-Polyprenyl-6-hydroxyphenol + S-Adenosyl-L-methionine <=> this compound + S-Adenosyl-L-homocysteine (R08769, EC 2.1.1.222)
- 3-Methoxy-4-hydroxy-5-polyprenylbenzoate <=> this compound + CO2 (R08772, EC 4.1.1.130, 4.1.1.-)
- this compound + Oxygen <=> 2-Methoxy-6-all-trans-polyprenyl-1,4-benzoquinol + H2O (R12658, EC 1.14.13.-)
- this compound + 2 Reduced [2Fe-2S] ferredoxin + Oxygen + 2 H+ <=> 2-Methoxy-6-all-trans-polyprenyl-1,4-benzoquinol + 2 Oxidized [2Fe-2S] ferredoxin + H2O (R13426, EC 1.14.15.46)
- this compound + Prephenate + Acceptor <=> 2-Methoxy-6-all-trans-polyprenyl-1,4-benzoquinol + Phenylpyruvate + CO2 + Reduced acceptor (R13440, EC 1.97.1.15)

Pathways:
- Ubiquinone and other terpenoid-quinone biosynthesis (map00130)
- Metabolic pathways (map01100)
- Biosynthesis of secondary metabolites (map01110)
- Biosynthesis of cofactors (map01240)

Modules:
- Ubiquinone biosynthesis, prokaryotes, chorismate (+ polyprenyl-PP) => ubiquinol (M00117)
- Ubiquinone biosynthesis, eukaryotes, 4-hydroxybenzoate + polyprenyl-PP => ubiquinone (M00128)
- Ubiquinone biosynthesis, O2-independent, prokaryotes, chorismate (+ polyprenyl-PP) => ubiquinol (M00989)

This compound is 2-Polyprenyl-6-methoxyphenol.
KEGG compound C17552
Also called: 2-Methoxy-6-(all-trans-polyprenyl)phenol

Comment:
- Generic compound in reaction hierarchy
- n=5-9
- 2-Hexaprenyl-6-methoxyphenol

Cross-references:
- PubChem: 96023897
- ChEBI: 81179
